The Ca2+ Release-activated Ca2+ (CRAC) Channel (CRAC-C) Family (TC 1.A.52)
============================================================

Transporter Classification Database family. Class 1: Channels/Pores; subclass 1.A: α-Type Channels. Superfamily: Cation Diffusion Facilitator (CDF) Superfamily.

Antigen stimulation of immune cells triggers Ca2+ entry through tetrameric Ca2+ release-activated Ca2+ (CRAC) channels, promoting the immune response to pathogens by activating the transcription factor NFAT. Cells from patients with one form of hereditary severe combined immune deficiency (SCID) syndrome are defective in store-operated Ca2+ entry and CRAC channel function (Zhou et al., 2010). The genetic defect in these patients appears to be in Orai1 (TM protein 142A; TMEM142a), which contains four putative transmembrane segments (Hogan and Rao, 2007). E106 residues in wild-type ORAI1 are positioned to form a Ca2+ binding site in the channel pore (Hogan and Rao, 2007). SCID patients are homozygous for a single missense mutation in ORAI1, and expression of wild-type Orai1 in SCID T cells restores store-operated Ca2+ influx and the CRAC current (ICRAC). Orai1 is an essential component of the CRAC channel complex (Feske et al., 2006). It is a teardrop-shaped molecule with a long, tapered cytoplasmic domain (Maruyama et al., 2009). The CRAC channel consists of a tetramer formed by Stim-induced dimerization of Orai dimers (Penna et al., 2008). Molecular determinants of fast Ca2+-dependent inactivation and gating of the Orai channels has been examined by Lee et al. (2009). A single lysine in the N-terminal region of store-operated CRAC channels 1 and 3 is critical for STIM1-mediated gating (Lis et al., 2010). The 4TMS CRAC channels arose by loss of 2TMSs from 6TMS CDF carriers, an example of 'reverse' evolution (Matias et al., 2010). Structure-function and subunit composition of Orai/STIM channels have been reviewed (PMID 30299645). CRAC channel opening is determined by a series of Orai1 gating checkpoints in the transmembrane and cytosolic regions (Tiffner et al. 2020). Soluble αKlotho downregulates Orai1-mediated store-operated Ca2+ entry via PI3K-dependent signaling (Kim et al. 2021). Noble et al. 2020 have reviewed how numerous cell stimulation pathways lead to the mobilization of sarco/endoplasmic reticulum (S/ER) stored Ca2+, resulting in the propagation of Ca2+ signals through the activation of processes, such as store-operated Ca2+ entry (SOCE) (Noble et al. 2020). Orai channel C-terminal peptides are key modulators of STIM-Orai coupling and calcium signal generation (Baraniak et al. 2021).

The human CRAC channel protein Orai1 has homologues in all animals with sequenced genomes. It may be found exclusively in animals. Almost all homologues are about 250 residues long, but some are up to 100 residues longer (e.g., the Drosophila melanogaster Olf186-F (CG11430-PA isoforms A, B and C)) and the human CRAC (Feske et al., 2006) or CRACM1 protein (Vig et al., 2006). These proteins interact with the stromal interaction molecule 1 precursor (STIM1) to form the functional channel (Mercer et al., 2006; Peinelt et al., 2006; Soboloff et al., 2006; Vig et l., 2006). One study concluded that Orai1 forms a homotetramer (Mignen et al., 2008a). Coupling of STIM1 to store-operated Ca2+ entry depends on its movement in the endoplasmic reticulum (Baba et al., 2006). The intracellular loop of Orai1 plays a central role in fast inactivation of Ca2+ release-activated Ca2+ channels (Srikanth et al., 2010). Park et al. (2009) identified a highly conserved 107-aa CRAC activation domain (CAD) of STIM1 that binds directly to the N- and C-termini of Orai1 to open the CRAC channel. Purified CAD forms a tetramer that clusters CRAC channels, but analysis of STIM1 mutants revealed that channel clustering is not sufficient for channel activation (Park et al., 2009). These studies establish a molecular mechanism for store-operated Ca2+ entry in which the direct binding of STIM1 to Orai1 drives the accumulation and the activation of CRAC channels at ER-PM junctions. STIM/Orai signaling complexes and their regulation have been described in vascular smooth muscle (Trebak, 2012). STIM1 gene expression decreases with the progression of neurodegeneration in Alzheimer's disease, and STIM1 is essential for cell viability in some differentiated cells (Pascual-Caro et al. 2018). STIM1 deficiency simulates Cav1.2 and thereby triggers voltage-regulated Ca2+ entry-dependent cell death. Mitochondrial dysfunction and senescence are features of STIM1-deficient differentiated cells.

CRAC channels (Orai1) exhibit high Ca2+ selectivity, low Cs+ permeability, and small unitary conductances. The architecture of the ion conduction pathway is characterized by a flexible outer vestibule formed by the TMS1-TMS2 loop, which leads to a narrow pore flanked by residues of a helical TM1 segment. Residues in TM3, specifically, E190, a residue considered important for ion selectivity, are not close to the pore. Moreover, the outer vestibule does not significantly contribute to ion selectivity, implying that Ca2+ selectivity is conferred mainly by E106 (McNally et al., 2009). Mutations in Orai1 transmembrane segment 1 cause STIM1-independent activation of Orai1 channels at glycine 98 and channel closure at arginine 91 (Zhang et al., 2011). Human Orai1 and Orai3 channels undergo a dimer-to-tetramer transition to form a Ca2+-selective pore during store-operated activation, and Orai3 forms a dimeric nonselective cation pore upon activation by 2-aminoethyldiphenyl borate (2-APB) (Demuro et al., 2011). Ion selectivity requires conserved charged residues in TMSs 1 and 3 plus 3 residues in the first extracellular loop of mammalian Orai proteins (Hull et al. 2010). CRAC channels are essential in the immune response and are activated by receptor-ligand binding at the cell membrane (Bacsa et al. 2024). The latter initiates a signaling cascade within the cell, which finally triggers the coupling of the two key molecular components of the CRAC channel, namely the stromal interaction molecule, STIM, in the ER membrane, and the plasma membrane Ca2+ ion channel, Orai. Ca2+ entry, established via STIM/Orai coupling, is essential for various immune cell functions, including cytokine release, proliferation, and cytotoxicity (Bacsa et al. 2024).

Orai1 and TRPC1 are core components of store-operated CRAC and SOC channels, respectively. STIM1, a Ca2+-sensor protein in the ER, interacts with and mediates store-dependent regulation of both channels. TRPC1 + STIM1-dependent store operated current (SOC) requires functional Orai1 (Cheng et al., 2008). 2-Aminoethyldiphenyl borate (2-APB) activates and then inhibits SOCE and the underlying calcium-release-activated Ca2+ current (ICRAC) (Dehaven et a., 2008). 2-APB effects SOCE due to effects on both STIM1 and Orai channel subunits. A phospholipase A2, iPLAβ of Homo sapiens (O60733) is an essential component of the signal transduction pathway from the stores to the plasma membrane channels (Bolotina 2008). STIM 1 is the mechanistic 'missing link' between the ER and the plasma membrane. STIM proteins sense the depletion of Ca2+ from the ER, oligomerize, translocate to junctions adjacent to the plasma membrane, organize Orai or TRPC (transient reeptor potential cation) channels into clusters and open these channels to bring about SOC entry (Cahalan, 2009). The calcium influx mechanism is triggered after the activation of Gq protein-coupled receptors at the plasma membrane (PM) that activate phospholipase C which produces Inositol triphosphate (IP3) which diffuses throughout the cytosol, resulting in the binding and activation of IP3 receptors (IP3R) and the rapid efflux of calcium from the endoplasmic reticulum (ER) to the cytosol. The calcium depletion in the ER is sensed by STIM1 at the ER that binds intraluminal calcium through an EF-hand domain in its amino terminal region. The cytosolic portion of STIM1 contains multiple domains, and the region that interacts with and activates Orai channels is SOAR (the STIM1 Orai activating region). For SOAR to be accessible to Orai1, STIM1 must assume an extended conformation that unlocks SOAR from its coiled-coil 1 (CC1) region. The extended conformation is triggered by calcium depletion in the ER that oligomerizes STIM1. The oligomers of STIM1 then translocate to a close distance between two opposing membranes, forming ER-PM junctions. STIM1 accumulates at ER-PM junctions conforming the denominated STIM1 puncta (Pacheco et al. 2023). The dynamics of the Ca2+ release-activated Ca2+ channel pore-forming complex Orai1 have been reviewed (Fröhlich et al. 2024).

STIM1 is a calcium sensor specilized for digital signaling (Bird et al., 2009). It functions as a sensor of luminal Ca2+ content and triggers activation of CRAC channels in the surface membrane after Ca2+ store depletion. Among three human homologues of Orai, ORAI1 on chromosome 12 was found to be mutated in patients with severe combined immunodeficiency disease, and expression of wild-type Orai1 restored Ca2+ influx and CRAC channel activity in patient T cells. The overexpression of Stim and Orai together markedly increases CRAC current. Interaction between wild-type Stim and Orai is greatly enhanced after treatment with thapsigargin to induce Ca2+ store depletion. A point mutation from glutamate to aspartate at position 180 in the conserved S1-S2 loop of Orai transforms the ion selectivity properties of CRAC current from being Ca2+-selective with inward rectification to being selective for monovalent cations and outwardly rectifying. A charge-neutralizing mutation at the same position (glutamate to alanine) acts as a dominant-negative non-conducting subunit. Other charge-neutralizing mutants in the same loop express large inwardly rectifying CRAC current, and two of these exhibit reduced sensitivity to the channel blocker Gd3+. These results indicate that Orai itself forms the Ca2+-selectivity filter of the CRAC channel (Hogan and Rao, 2007). Mutations of acidic residues in TMSs 1 and 3 and in the I-II loop decrease Ca2+ flux and increase Cs+ flux (Yamashita et al., 2007). The structural elements involved in ion permeation were proposed to overlap with those involved in the gating of CRAC channels.

STIM1 regulates the activity of the store-independent, arachidonic acid-regulated Ca2+ (ARC) channels, but does so in a manner distinct from its regulation of CRAC channels. While the levels of Orai1 alone determine the magnitude of the CRAC channel currents, both Orai1 and the closely related Orai3 are critical for the corresponding currents through ARC channels. Thus, in cells stably expressing STIM1, overexpression of Orai1 increases both CRAC and ARC channel currents. But overexpression of Orai3 in cells specifically increased ARC channel currents (Mignen et al., 2008b). Direct binding of the ER protein STIM to tetramers of the Orai1 calcium channel in the plasma membrane triggers opening of this channel (Clapham, 2009). Ali et al. 2016 summarized discoveries on the structure-function relationship of Orai1, as well as its interaction with the native channel opener STIM1 and chemical modulator 2-aminoethoxydiphenyl borate (2-APB). STIM proteins sense a depletion of intramembrane Ca2+ and activate Orai ion channels via direct physical interaction to allow the influx of calcium ions for store refilling and downstream signaling processes (Grabmayr et al. 2020). Selective Orai channel blockers bearing an indazole or a pyrazole scaffold have been characterized (Liardo et al. 2024). A subset of Orai1α and Orai1β subunits heteromerizes to form CRAC channels (Lopez et al. 2025).

CRACM1 proteins multimerize and bind STIM1. Both CRACM2 and CRACM3, when overexpressed with STIM1, potentiate CRAC currents. A nonconducting mutation of CRACM1 (E106Q) acts as a dominant negative for all three CRACM homologs, suggesting that they can form heteromultimeric channel complexes. All three CRACM homologs exhibit distinct properties in terms of selectivity for Ca2+ and Na+, differential pharmacological effects in response to 2-APB, and strikingly different feedback regulation by intracellular Ca2+. Each of the CRAC channel proteins' specific functional features and the potential heteromerization provide for flexibility in shaping Ca2+ signals (Lis et al., 2007). Mechanistic insights into the Orai channel by molecular dynamics simulations have been summarized (Bonhenry et al. 2019).

2-aminoethoxydiphenyl borate (2-APB) has emerged as a useful pharmacological tool in the study of store-operated calcium entry (SOCE). It has been shown to potentiate store-operated CRAC currents at low micromolar concentrations and inhibit them at higher concentrations. Experiments with the three CRAC channel subtypes CRACM1, CRACM2, and CRACM3 have indicated that they are differentially affected by 2-APB. It activates CRACM3 channels in a store-independent manner without the requirement of STIM1, wheras CRACM2 by itself is completely unresponsive to 2-APB, and CRACM1 is only weakly activated (Peinett et al., 2008; Zhang et al., 2008). 2-APB probably facilitates CRAC channels by altering pore architecture (Zhang et al., 2008). 2-aminoethoxydiphenyl borate has been reported to alter the selectivity of Orai3 channels by increasing their pore sizes (Schindl et al., 2008).

Two chromosomal loci have been identified for the murine orai2 gene, one is an intronless gene and a second locus gives rise to the splice variants ORAI2 long (ORAI2L) and ORAI2 short (ORAI2S). Prominent expression of the ORAI2 variants occurs in the brain, lung, spleen, and intestine, while ORAI1, ORAI3, and STIM1 appear to be nearly ubiquitously expressed in mouse tissues. Co-expression experiments with STIM1 and either ORAI1 or ORAI2 variants showed that ORAI2L and ORAI2S enhance CRAC currents (Gross et al., 2007). Native store-operated calcium (Ca2+) entry (SOCE) and I(CRAC) in estrogen receptor-positive (ER(+)) breast cancer cell lines are mediated by STIM1/2 and Orai3 while estrogen receptor-negative (ER(-)) breast cancer cells use the canonical STIM1/Orai1 pathway. The ER(+) breast cancer cells represent the first example where the native SOCE pathway and I(CRAC) are mediated by Orai3 (Motiani et al., 2010).

The primary mechanism of extracellular Ca2+ entry in lymphocytes is the CRAC influx. STIM1 is a crucial component of the CRAC influx mechanism in lymphocytes, acting as a sensor of low Ca2+ concentration in the ER and an activator of the Ca2+ selective channel ORAI1 in the plasma membrane. Yarkoni and Cambier (2011) reported that STIM1 expression differs in murine T and B lymphocytes; mature T cells express ∼4 times more STIM1 than mature B cells. Through the physiologic range of expression, STIM1 levels determine the magnitude of Ca2+ influx responses that follow BCR-induced intracellular store depletion. CRAC channel opening is determined by a series of Orai1 gating checkpoints in the transmembrane and cytosolic regions (Tiffner et al. 2020). CRAC channels control the differentiation of pathogenic B cells in Lupus Nephritis (Li et al. 2021).

Store operated calcium entry (SOCE) is used to regulate basal calcium, refill intracellular Ca2+ stores, and execute a wide range of specialized activities. STIM and Orai are as the essential components enabling the reconstitution of Ca2+ release-activated Ca2+ (CRAC) channels that mediate SOCE. Palty et al. (2012) reported the molecular identification of SARAF as a negative regulator of SOCE. It is an endoplasmic reticulum membrane resident protein that associates with STIM to facilitate slow Ca2+-dependent inactivation of SOCE. SARAF plays a key role in shaping cytosolic Ca2+ signals and determining the content of the major intracellular Ca2+ stores, a role that is likely to be important in protecting cells from Ca2+overfilling (Palty et al., 2012).

The crystal structure of Orai from Drosophila melanogaster has been determined at 3.35 angstrom resolution (Hou et al. 2012). The calcium channel is composed of a hexameric assembly of Orai subunits arranged around a central ion pore. The pore traverses the membrane and extends into the cytosol. A ring of glutamate residues on its extracellular side forms the selectivity filter. A basic region near the intracellular side can bind anions that may stabilize the closed state. The architecture of the channel differs markedly from other ion channels and provides insight into the principles of selective calcium permeation and gating (Hou et al. 2012).

Local rearrangement of STIM1, rather than alteration in the oligomeric state of STIM1, prompts conformational changes in the cytosolic juxtamembrane coiled-coil region (Ma et al. 2015). Critical autoinhibitory residues within the cytoplasmic domain of STIM1 were identified. Thus, the transmembrane region of STIM1 reorganization switches the cytoplasmic domain of STIM1 into an extended conformation, thereby projecting the ORAI-activating domain to gate ORAI1 channels (Ma et al. 2015).

Mitochondria exert control over plasma membrane (PM) Orai1 channels mediating store-operated Ca2+ entry (SOCE). Although the sensing of endoplasmic reticulum (ER) Ca2+ stores by STIM proteins and coupling to Orai1 channels is well understood, how mitochondria communicate with Orai1 channels to regulate SOCE activation was examined by Ben-Kasus Nissim et al. 2017. They showed that SOCE is accompanied by a rise in cytosolic Na+ that is critical in activating the mitochondrial Na+/Ca2+ exchanger (NCLX) causing enhanced mitochondrial Na+ uptake and Ca2+ efflux. Omission of extracellular Na+ prevented the cytosolic Na+ rise, inhibited NCLX activity, and impaired SOCE and Orai1 channel current. They showed further that SOCE activates a mitochondrial redox transient which is dependent on NCLX and is required for preventing Orai1 inactivation through oxidation of a critical cysteine (Cys195) in the third transmembrane helix of Orai1.

Orai1 requires Ca2+ store depletion in the ER and an interaction with the Ca2+ sensor STIM1 to mediate Ca2+ signaling. Alterations in Orai1-mediated Ca2+ influx have been linked to several pathological conditions including immunodeficiency, tubular myopathy, and cancer. Frischauf et al. 2017 screened large-scale cancer genomics data sets for dysfunctional Orai1 mutants. Five of the identified Orai1 mutations resulted in constitutively active gating and transcriptional activation, suggesting that certain Orai1 mutations were clustered in transmembrane 2 helix surrounding the pore, which is a trigger site for Orai1 channel gating. Analysis of the constitutively open Orai1 mutant channels revealed two fundamental gates that enabled Ca2+ influx: Arginine side chains were displaced so they no longer blocked the pore, and a chain of water molecules formed in the hydrophobic pore region (Frischauf et al. 2017).

Baraniak et al. 2020 described the unexpected unimolecular coupling of STIM with Orai and explained the observed variable stoichiometry of STIM-Orai interactions. They also defined the discrete C-terminal regions in Orai channels that initially latch onto STIM proteins and mediate allosteric activation of the channel. A critical 'nexus' region closely associated with the STIM-activated C-terminus of Orai1, propagates the STIM-binding signal through the four tightly-associated TMSs of Orai1, finally to modify the pore-forming helices and effect channel opening (Baraniak et al. 2020). Although STIM1 and Orai1 are sufficient for CRAC channel activation, their efficient activation and deactivation is fine-tuned by a variety of lipids and lipid- and/or ER-PM junction-dependent accessory proteins (Maltan et al. 2022).

How Orai1 gating checkpoints in the middle and cytosolic extended transmembrane regions act together in a concerted manner to ensure an opening-permissive Orai1 channel conformation has been reviewed. Tiffner et al. 2021 highlighted the effects of the currently known multitude of Orai1 mutations, which led to the identification of a series of gating checkpoints and the determination of their roles in diverse steps of the Orai1 activation cascade. The synergistic action of these gating checkpoints maintains an intact pore geometry, settles STIM1 coupling, and governs pore opening. The three Orai channel isoforms, Orai1-3 ensure their versatile roles in a variety of cellular functions and tissues. While all three isoforms are activated in a store-operated manner by STIM1, they differ in diverse biophysical and structural properties ((Tiffner et al. 2021). Residues in TMS3 together with cytosolic loop2 maintain the closed state and the configuration of an opening-permissive channel conformation of Orai1 and Orai3.

The family of stromal interaction molecules (STIM) includes two widely expressed single-pass ER transmembrane proteins and additional splice variants that act as precise ER-luminal Ca2+ sensors. STIM proteins mainly function as one of the two essential components of the so-called Ca2+ release-activated Ca2+ (CRAC) channel. The second CRAC channel component is constituted by pore-forming Orai proteins in the plasma membrane. STIM and Orai physically interact with each other to enable CRAC channel opening, which is a critical prerequisite for various downstream signalling pathways such as gene transcription or proliferation (Sallinger et al. 2023). Their activation commonly requires the emptying of the intracellular ER Ca2+ store. Using their Ca2+ sensing capabilities, STIM proteins confer this Ca2+ content-dependent signal to Orai, thereby linking Ca2+ store depletion to CRAC channel opening. Sallinger et al. 2023 reviewed the conformational dynamics occurring along the entire STIM protein upon store depletion, involving the transition from the quiescent, compactly folded structure into an active, extended state, modulation by a variety of accessory components in the cell as well as the impairment of individual steps of the STIM activation cascade associated with disease.

Genetic evidence suggests that TRPC proteins are not involved in SOCE, ROCE, and CRAC channel functions (Susperreguy et al. 2024). Using genetically engineered mice and cell lines derived from genetically engineered mice, depletion of ER delimited Ca2+ stores activates heteromeric Ca2+ entry (SOCE) channels formed obligatorily, but not exclusively by Orai1 molecules. Comparison of Orai-dependent Ca2+ entry revealed Orai1 to be dominant when compared to Orai2 and Orai3. Store-depletion-activated Ca2+ entry does not depend obligatorily on functionally intact TRPC molecules, as SOCE monitored with the Fura2 Ca2+ reporter dye is unaffected in cells in which all seven TRPC coding genes have been structurally and functionally inactivated. TRPC-independent Gq-coupled receptor-operated Ca2+ entry (ROCE) also depends on Orai1. Biophysical measurements of Ca2+ release activated Ca2+ currents (Icrac) are likewise unaffected by ablation of all seven TRPC genes (Susperreguy et al. 2024).

The family of stromal interaction molecules (STIM) includes two widely expressed single-pass endoplasmic reticulum (ER) transmembrane proteins and additional splice variants that act as precise ER-luminal Ca2+ sensors (Sallinger et al. 2024). STIM proteins mainly function as one of the two essential components of the so-called Ca2+ release-activated Ca2+ (CRAC) channel. The second CRAC channel component is constituted by pore-forming Orai proteins in the plasma membrane. STIM and Orai physically interact with each other to enable CRAC channel opening, which is a critical prerequisite for various downstream signalling pathways such as gene transcription or proliferation. Their activation commonly requires the emptying of the intracellular ER Ca2+ store. Using their Ca2+ sensing capabilities, STIM proteins confer this Ca2+ content-dependent signal to Orai, thereby linking Ca2+ store depletion to CRAC channel opening. Sallinger et al. 2024 reviewed the conformational dynamics occurring along the entire STIM protein upon store depletion, involving the transition from the quiescent, compactly folded structure into an active, extended state, modulation by a variety of accessory components in the cell as well as the impairment of individual steps of the STIM activation cascade associated with disease.

The transport reaction believed to be catalyzed by CRAC channels is:

Ca2+ (and other cations) (out) Ca2+ (and other cations) (in)